MNXR199348: N-methylcarbamate hydrolase

Reaction: Aldicarb (MNXM1369393) + H(+) (MNXM1) + H2O (WATER) = CO2 (MNXM13) + aldicarb oxime (MNXM1559499) + methylamine (MNXM255)
Mass and charge balanced.
Compounds:
- Aldicarb (MNXM1369393; keggC:C11015), C7H14N2O2S, charge 0, SMILES CNC(=O)O/N=C/C(C)(C)SC
- H(+) (MNXM1; mnx:PROTON), H, charge 1, SMILES [H+]
- H2O (WATER; mnx:WATER), H2O, charge 0, SMILES [H]O[H]
- CO2 (MNXM13; chebi:16526), CO2, charge 0, SMILES O=C=O
- aldicarb oxime (MNXM1559499; metacycM:CPD-24546), C5H11NOS, charge 0, SMILES CSC(C)(C)/C=N/O
- methylamine (MNXM255; chebi:59338), CH6N, charge 1, SMILES [H]C([H])([H])[N+]([H])([H])[H]
EC numbers: 3.5.1.137 (N-methylcarbamate hydrolase)

The same reaction in each source database:
- MetaCyc RXN-22494: aldicarb + H2O + H+ => aldicarb oxime + methylamine + CO2
